Pathway figure: Fermentative metabolism of glucose derived from intracellular, reduced sugars in Synechococcus 7002 based on the sequenced genome and the measured metabolite concentrations for WT and ldhA mutant cultures
Paper: Redirecting Reductant Flux into Hydrogen Production via Metabolic Engineering of Fermentative Carbon Metabolism in a Cyanobacterium   . Kelsey McNeely, et al. Appl Environ Microbiol. 2010 Aug;76(15):5032-5038. PMC2916493, F1
Text mining of the figure suggests these Homo sapiens genes: WDTC1

Caption: Fermentative metabolism of glucose derived from intracellular, reduced sugars in Synechococcus 7002 based on the sequenced genome and the measured metabolite concentrations for WT and ldhA mutant cultures. Tables indicate excreted metabolite concentrations in the media after 4 days (mol/1017 cells). 1, enzymes of glycolysis or pentose phosphate pathway; 2, enzymes of the TCA cycle from malate dehydrogenase to succinate dehydrogenase; 3, d-lactate dehydrogenase (insertionally inactivated in ldhA mutant); 4, alanine dehydrogenase; 5, pyruvate:ferredoxin (flavodoxin) oxidoreductase; 6, Fd:NADP+ oxidoreductase (FNR); 7, hydrogenase; 8, acetate-CoA ligase.
